a 4-methyl-3-oxopentanoyl-[acp] (cpd48513) in ModelSEED biochemistry

formula C20H34N3O10PR2S, charge 0; SMILES *[NH2+][C@@H](COP(=O)([O-])OCC(C)(C)[C@@H](O)C(=O)NCCC(=O)NCCSC(=O)CC(=O)C(C)C)C(*)=O

Synonyms: a 4-methyl-3-oxopentanoyl-[acyl-carrier-protein]

MetaCyc 4-Methyl-3-Oxopentanoyl-ACP

Formed in:
- H+ + Isobutyryl-CoA + Malonyl-acyl-carrierprotein- <=> CoA + CO2 + a 4-methyl-3-oxopentanoyl-[acp] (rxn57575)
- NADP + a (3R)-3-hydroxy-4-methylpentanoyl-[acp] <=> NADPH + H+ + a 4-methyl-3-oxopentanoyl-[acp] (rxn57902)